RbsR regulon
Escherichia coli str. K-12 substr. MG1655, RegPrecise 3

Biological process: Ribose utilization
Effector: Ribose
Regulator family: LacI
Regulator locus tag: b3753
Regulog: RbsR - Enterobacteriales
Regulator type: Transcription factor
Regulation mode: repressor
Size: 6 genes in 1 operons
Method: comparative genomics reconstruction; positions are relative to the first gene's start codon

Regulated operons:
Operon rbsD-rbsA-rbsC-rbsB-rbsK-rbsR
  Site: TCAGCGAAACGTTTCGCTGA at -31 (score 7)
  rbsD (b3748): D-ribose pyranase (D-ribose mutarotase) (EC 5.5.1.n1)
  rbsA (b3749): Ribose ABC transport system, ATP-binding protein RbsA (TC 3.A.1.2.1)
  rbsC (b3750): Ribose ABC transport system, permease protein RbsC (TC 3.A.1.2.1)
  rbsB (b3751): Ribose ABC transport system, periplasmic ribose-binding protein RbsB (TC 3.A.1.2.1)
  rbsK (b3752): Ribokinase (EC 2.7.1.15)
  rbsR (b3753): Transcriptional repressor of ribose utilization, LacI family
